Type: synthetic organic

Targets:
- S1P4 receptor [S1PR4] (agonist, selective; pEC50 6.7; human; PMID 27894870)
- S1P4 receptor [S1PR4] (agonist, selective; pEC50 6.8; human; PMID 27894870)

Ligand: compound 5c [PMID: 27894870]